A compound

[Properties]
Formula: C13H15NO2
Exact mass: 217.1103
Mol weight: 217.26

Name of this compound: Glutethimide
KEGG compound C07489
Also called: 2-Ethyl-2-phenylglutarimide

[Comment]
Same as: D00532

[Cross-references]
CAS: 77-21-4
PubChem: 9692
ChEBI: 5439
NIKKAJI: J1.475C
